Possible Homo sapiens genes, matched automatically to the figure's text: MIR526B, MIR599, MIR1304, MIR3667, ZNF121, MIR4302, OGT, USP28, MYC, MIR1225, LIN28A, LIN28B, CIP2A, PRIMA1, CUL4B
Possible Mus musculus genes, matched automatically to the figure's text: Mir590, Mir599, Ogt, Usp28, Myc, Lin28a, Lin28b, Cip2a, Prima1, Cul4b

Caption: Control of MYC expression by miRNAs. Schematic representation of miRNAs’ influence on MYC gene transcription (blue zone), MYC mRNA (green zone), and c-Myc protein stability (yellow zone). Colored circles indicate the proteins included in the pathway. (See text for description and references).
Paper: The Role of Non-Coding RNAs in the Regulation of the Proto-Oncogene MYC in Different Types of Cancer. Ekaterina Mikhailovna Stasevich, et al. Biomedicines. 2021 Aug;9(8):921. PMC8389562, F3
Pathway figure: Non-Coding RNAs in the Regulation of the Proto-Oncogene MYC in Different Types of Cancer
